Pathway figure: Comprehensive examination of the Wnt/Beta-catenin signaling pathway
Paper: Induction of zinc conjugated with Doxorubicin for the prevention of aggregating β-catenin in the Wnt signaling pathway investigated through computational approaches. Gomathi Rajagopal, et al. PLoS One. 2025;20(4). PMC11975384, F1
Candidate Homo sapiens genes, from OCR of the figure and alias matching: LRP5, LRP6, APC, GSK3B, CTNNB1

Caption: Eliminating the presence of Wnt ligands (“WNT OFF”), the destruction complex phosphorylates cytosolic β-catenin, leading to its recognition and subsequent proteasomal breakdown. When Wnt ligands are present (“WNT ON”), The main purpose of the “destruction complex” is prevented in the intent to phosphorylate cytosolic β-catenin. The introduction of β-catenin that is not phosphorylated in the cytosol causes it to go into the nucleus, which results in the production of Wnt target genes which results in the T-cell factor along with lymphoid enhancer factor-1 (TCF/LEF1) family associated with transcription factors [14]
